Drug: Atiprosin maleate (USAN)
KEGG drug D03005

[Properties]
  Formula: C20H29N3. C4H4O4
  Exact mass: 427.2471
  Mol weight: 427.54

[Efficacy]
  Antihypertensive

[Targets]
  HTR2A

[Pathways of the targets]
  Neuroactive ligand-receptor interaction (hsa04080)
  Serotonergic synapse (hsa04726)

[Classification]
  Target-based classification of drugs > G Protein-coupled receptors > Rhodopsin family > Serotonin > HTR2A

[Cross-references]
  CAS: 89303-64-0
  PubChem: 17397161
  LigandBox: D03005
